ModelSEED biochemistry: transport reactions without an EC number (part 23 of 32)

5116 reactions.

C07118 [outside] <=> Benzoyl acetyl-CoA [inside]
  -, rxn33427; not balanced as written (CPDFORMERROR); obsolete duplicate of rxn33424, rxn33429, rxn33430
C07118 [outside] <=> Benzoyl acetyl-CoA [inside]
  -, rxn33429; not balanced as written (CPDFORMERROR); obsolete duplicate of rxn33424, rxn33427, rxn33430
C07118 [outside] <=> Benzoyl acetyl-CoA [inside]
  -, rxn33430; not balanced as written (CPDFORMERROR); obsolete duplicate of rxn33424, rxn33427, rxn33429
Melibiose [inside] <=> Melibiose [outside]
  -, rxn33445; BiGG MELIBtex; also called melibiose transport via diffusion; obsolete duplicate of rxn08908, rxn28590
Stachyose [inside] <=> Stachyose [outside]
  -, rxn33447; obsolete duplicate of rxn28578, rxn33450
Stachyose [inside] <=> Stachyose [outside]
  -, rxn33450; obsolete duplicate of rxn28578, rxn33447
2-methyl-3-hydroxy-butyryl-CoA [inside] <=> 2-methyl-3-hydroxy-butyryl-CoA [outside]
  -, rxn33457
1,3-diphosphateglycerate [inside] <=> 1,3-diphosphateglycerate [outside]
  -, rxn33459
S-(Hydroxymethyl)glutathione [inside] <=> S-(Hydroxymethyl)glutathione [outside]
  -, rxn33460
S-(Hydroxymethyl)glutathione [inside] <=> S-(Hydroxymethyl)glutathione [outside]
  -, rxn33461; obsolete duplicate of rxn33460
1,3-diphosphateglycerate [inside] <=> 1,3-diphosphateglycerate [outside]
  -, rxn33462; obsolete duplicate of rxn33459
Typhasterol [inside] <=> Typhasterol [outside]
  -, rxn33464
1-Phospho-alpha-D-glucuronate [inside] <=> 1-Phospho-alpha-D-glucuronate [outside]
  -, rxn33466
3-Hydroxypropanoyl-CoA [inside] <=> 3-Hydroxypropanoyl-CoA [outside]
  -, rxn33473
O-Acetyl-L-serine [inside] <=> O-Acetyl-L-serine [outside]
  -, rxn33475; MetaCyc RXN0-1923; BiGG ACSERtex, ACSERtpp; Rhea 29659, 29660, 29661, 29662; also called O-Acetyl-L-serine export via facilitated transport; O-Acetyl-L-serine transport via diffusion; O-acetyl-L-serine export; RXN0-1923.ce; obsolete duplicate of rxn08059, rxn08060, rxn28608, rxn34353, rxn34480
Tetrahydrofolate [outside] <=> Tetrahydrofolate [inside]
  folate monoglutamate transport (Vacuolar membrane), rxn33478; BiGG THFtm, U114; also called 5,6,7,8-Tetrahydrofolate transport, diffusion; Transport of tetrahydrofolate; folate monoglutamate transport; obsolete duplicate of rxn09711, rxn34096, rxn38797
Ethanol [inside] <=> Ethanol [outside]
  -, rxn33481; MetaCyc TRANS-RXN0-546; BiGG ETOHt, ETOHt1, ETOHtex, ETOHtm, U111, U204; Rhea 35267, 35268, 35269, 35270; also called EX_etoh_e; Passive diffusion of ethanol; Transport of ethanol; ethanol diffusion; obsolete duplicate of rxn08428, rxn09683, rxn09764, rxn34210
3-Indoleacetaldoxime [inside] <=> 3-Indoleacetaldoxime [outside]
  -, rxn33482
Agmatine [inside] <=> Agmatine [outside]
  -, rxn33494; BiGG AGMtex; also called agmatine transport via diffusion; obsolete duplicate of rxn08082
Rosmarinate [inside] <=> Rosmarinate [outside]
  -, rxn33500
Linoleate [inside] <=> Linoleate [outside]
  -, rxn33504; Rhea 45264, 45265, 45266, 45267
Linoleate [inside] <=> Linoleate [outside]
  -, rxn33505; Rhea 45264, 45265, 45266, 45267; obsolete duplicate of rxn33504, rxn33506, rxn39014
Linoleate [inside] <=> Linoleate [outside]
  -, rxn33506; Rhea 45264, 45265, 45266, 45267; obsolete duplicate of rxn33504, rxn33505, rxn39014
Butyryl-CoA [inside] <=> Butyryl-CoA [outside]
  -, rxn33508; also called R_Intracellular_Butanoyl_CoA_transport; obsolete duplicate of rxn31602
dTDP-rhamnose [inside] <=> dTDP-rhamnose [outside]
  -, rxn33509; obsolete duplicate of rxn29902, rxn38774
(2Z)-3-(3,4-dihydroxyphenyl)prop-2-enoic acid [inside] <=> (2Z)-3-(3,4-dihydroxyphenyl)prop-2-enoic acid [outside]
  -, rxn33510
3-Oxo-2-methylpropanoate [inside] <=> 3-Oxo-2-methylpropanoate [outside]
  -, rxn33511; dG'0 0.0 +/- 0.8 kcal/mol (Group contribution)
3-Oxo-2-methylpropanoate [inside] <=> 3-Oxo-2-methylpropanoate [outside]
  -, rxn33512; dG'0 0.0 +/- 0.8 kcal/mol (Group contribution); obsolete duplicate of rxn33511, rxn33513
3-Oxo-2-methylpropanoate [inside] <=> 3-Oxo-2-methylpropanoate [outside]
  -, rxn33513; dG'0 0.0 +/- 0.8 kcal/mol (Group contribution); obsolete duplicate of rxn33511, rxn33512
L-Valine [inside] <=> L-Valine [outside]
  -, rxn33518; dG'0 0.0 +/- 1.2 kcal/mol (Group contribution); MetaCyc TRANS-RXN0-269; BiGG VALtex; Rhea 29703, 29704, 29705, 29706; also called Branched chain amino acid:H+ symporter (Valine); EX_val_L_e; L-valine transport via diffusion; TRANS-RXN0-269.cp; obsolete duplicate of rxn05245, rxn09375, rxn29139, rxn33520
L-Valine [inside] <=> L-Valine [outside]
  -, rxn33520; dG'0 0.0 +/- 1.2 kcal/mol (Group contribution); MetaCyc TRANS-RXN0-269; BiGG VALtex; Rhea 29703, 29704, 29705, 29706; also called Branched chain amino acid:H+ symporter (Valine); EX_val_L_e; L-valine transport via diffusion; TRANS-RXN0-269.cp; obsolete duplicate of rxn05245, rxn09375, rxn29139, rxn33518
Isopentenyl adenosine [inside] <=> Isopentenyl adenosine [outside]
  -, rxn33521
Isopentenyl adenosine [inside] <=> Isopentenyl adenosine [outside]
  -, rxn33522; obsolete duplicate of rxn33521, rxn33528
Indolylmethylthiohydroximate [inside] <=> Indolylmethylthiohydroximate [outside]
  -, rxn33523
Cytochrome c2+ [inside] <=> Cytochrome c2+ [outside]
  -, rxn33525
Indolylmethylthiohydroximate [inside] <=> Indolylmethylthiohydroximate [outside]
  -, rxn33527; obsolete duplicate of rxn33523
Isopentenyl adenosine [inside] <=> Isopentenyl adenosine [outside]
  -, rxn33528; obsolete duplicate of rxn33521, rxn33522
5-Methyltetrahydrofolate [inside] <=> 5-Methyltetrahydrofolate [outside]
  -, rxn33529; also called 5-Methyltetrahydrofolate transport via diffusion; obsolete duplicate of rxn09789, rxn33530, rxn39241
5-Methyltetrahydrofolate [inside] <=> 5-Methyltetrahydrofolate [outside]
  -, rxn33530; also called 5-Methyltetrahydrofolate transport via diffusion; obsolete duplicate of rxn09789, rxn33529, rxn39241
D-Ribose [inside] <=> D-Ribose [outside]
  -, rxn33533; BiGG RIBtex; also called ribose transport via diffusion; obsolete duplicate of rxn09228, rxn29248
AIR [inside] <=> AIR [outside]
  -, rxn33535; also called AIR transport
AIR [inside] <=> AIR [outside]
  -, rxn33537; also called AIR transport; obsolete duplicate of rxn33535
Nitrite [inside] <=> Nitrite [outside]
  -, rxn33542; MetaCyc TRANS-RXN-137; BiGG NARK, NO2tex; Rhea 28983, 28984, 28985, 28986; also called EX_no2_e; TRANS-RXN-137.cp; TRANS-RXN4LZ-42.cd; TRANS-RXN4LZ-6867.ce; obsolete duplicate of rxn08999, rxn10823, rxn29054, rxn29236, rxn33543
Nitrite [inside] <=> Nitrite [outside]
  TRANS-RXNBWI-115401.cm.maizeexp.NITRITE_NITRITE, rxn33543; MetaCyc TRANS-RXN-137; BiGG NARK, NO2tex; Rhea 28983, 28984, 28985, 28986; also called EX_no2_e; TRANS-RXN-137.cp; TRANS-RXN4LZ-42.cd; TRANS-RXN4LZ-6867.ce; obsolete duplicate of rxn08999, rxn10823, rxn29054, rxn29236, rxn33542
Nitrobenzol [inside] <=> Nitrobenzol [outside]
  -, rxn33545
Nitrobenzol [inside] <=> Nitrobenzol [outside]
  -, rxn33546; obsolete duplicate of rxn33545
UDP-L-arabinose [inside] <=> UDP-L-arabinose [outside]
  -, rxn33555
Desmosterol [inside] <=> Desmosterol [outside]
  -, rxn33561
N-acetyl-glucosamine-1-phosphate [inside] <=> N-acetyl-glucosamine-1-phosphate [outside]
  -, rxn33562
Selenohomocysteine [inside] <=> Selenohomocysteine [outside]
  -, rxn33565
Selenohomocysteine [inside] <=> Selenohomocysteine [outside]
  -, rxn33566; obsolete duplicate of rxn33565
L-Ascorbate [inside] <=> L-Ascorbate [outside]
  -, rxn33572; BiGG ASCBtex; also called L-ascorbate transport via diffusion; obsolete duplicate of rxn08159
L-Isoleucine [inside] <=> L-Isoleucine [outside]
  -, rxn33577; dG'0 0.0 +/- 1.3 kcal/mol (Group contribution); BiGG ILEtex, ILEtmi; also called EX_ile_L_e; Isoleucine transport; L-isoleucine transport via diffusion; obsolete duplicate of rxn08747, rxn10933, rxn13323
2-Acetyl-1-alkyl-sn-glycero-3-phosphocholine [inside] <=> 2-Acetyl-1-alkyl-sn-glycero-3-phosphocholine [outside]
  -, rxn33578
Phosphatidylinositol 4-phosphate [inside] <=> Phosphatidylinositol 4-phosphate [outside]
  -, rxn33579
Phosphatidylinositol 4-phosphate [inside] <=> Phosphatidylinositol 4-phosphate [outside]
  -, rxn33585; obsolete duplicate of rxn33579, rxn33588
Phosphatidylinositol 4-phosphate [inside] <=> Phosphatidylinositol 4-phosphate [outside]
  -, rxn33588; obsolete duplicate of rxn33579, rxn33585
L-Dopa [inside] <=> L-Dopa [outside]
  -, rxn33596
Digalactosylceramide [inside] <=> Digalactosylceramide [outside]
  -, rxn33599
N-methyl-beta-alanine [inside] <=> N-methyl-beta-alanine [outside]
  -, rxn33601
N-methyl-beta-alanine [inside] <=> N-methyl-beta-alanine [outside]
  -, rxn33604; obsolete duplicate of rxn33601
dCMP [inside] <=> dCMP [outside]
  -, rxn33608; BiGG DCMPtex; also called dCMP transport via diffusion; obsolete duplicate of rxn08315, rxn29328
Hydroxypyruvate [inside] <=> Hydroxypyruvate [outside]
  -, rxn33611; dG'0 0.0 +/- 0.9 kcal/mol (Group contribution)
5-Hydroxyconiferyl alcohol [inside] <=> 5-Hydroxyconiferyl alcohol [outside]
  -, rxn33624
indol-3-ylacetothiohydroxamate-O-sulfonate [inside] <=> indol-3-ylacetothiohydroxamate-O-sulfonate [outside]
  -, rxn33625
Anthranilate [inside] <=> Anthranilate [outside]
  -, rxn33626; also called transport of 2-aminobenzoate (passive); obsolete duplicate of rxn12383
2-Octaprenyl-3-methyl-5-hydroxy-6-methoxy-1,4-benzoquinone [inside] <=> 2-Octaprenyl-3-methyl-5-hydroxy-6-methoxy-1,4-benzoquinone [outside]
  -, rxn33627
2-Acyl-1-(1-alkenyl)-sn-glycero-3-phosphate [inside] <=> 2-Acyl-1-(1-alkenyl)-sn-glycero-3-phosphate [outside]
  -, rxn33634
DL-Glutamate [inside] <=> DL-Glutamate [outside]
  -, rxn33640; dG'0 0.0 +/- 1.1 kcal/mol (Group contribution)
DL-Glutamate [inside] <=> DL-Glutamate [outside]
  -, rxn33641; dG'0 0.0 +/- 1.1 kcal/mol (Group contribution); obsolete duplicate of rxn33640, rxn33643
DL-Glutamate [inside] <=> DL-Glutamate [outside]
  -, rxn33643; dG'0 0.0 +/- 1.1 kcal/mol (Group contribution); obsolete duplicate of rxn33640, rxn33641
Ala-Ala [inside] <=> Ala-Ala [outside]
  -, rxn33645; BiGG ALAALAtex; also called D-alanyl-D-alanine (DalaDala) transport via diffusion; obsolete duplicate of rxn08099, rxn29313
Farnesylfarnesylgeraniol [inside] <=> Farnesylfarnesylgeraniol [outside]
  -, rxn33646; also called all-trans-Octaprenyl diphosphate; obsolete duplicate of rxn09732, rxn33647
Farnesylfarnesylgeraniol [inside] <=> Farnesylfarnesylgeraniol [outside]
  -, rxn33647; also called all-trans-Octaprenyl diphosphate; obsolete duplicate of rxn09732, rxn33646
Pyridoxal phosphate [inside] <=> Pyridoxal phosphate [outside]
  -, rxn33648
3-Oxotetradecanoyl-CoA [inside] <=> 3-Oxotetradecanoyl-CoA [outside]
  -, rxn33655
3-Oxotetradecanoyl-CoA [inside] <=> 3-Oxotetradecanoyl-CoA [outside]
  -, rxn33658; obsolete duplicate of rxn33655
Formaldehyde [inside] <=> Formaldehyde [outside]
  -, rxn33660; BiGG FALDtex, FALDtpp; also called formaldehyde transport via diffusion; obsolete duplicate of rxn08461, rxn08462
Fumarate [inside] <=> Fumarate [outside]
  -, rxn33661; BiGG FUMtex; also called EX_fum_e; Fumarate transport via diffusion; obsolete duplicate of rxn08544, rxn11013, rxn30673, rxn33665
Fumarate [inside] <=> Fumarate [outside]
  -, rxn33665; BiGG FUMtex; also called EX_fum_e; Fumarate transport via diffusion; obsolete duplicate of rxn08544, rxn11013, rxn30673, rxn33661
L-Alanine [inside] <=> L-Alanine [outside]
  -, rxn33671; dG'0 0.0 +/- 0.8 kcal/mol (Group contribution); MetaCyc TRANS-RXN-399; BiGG ALAtex, ALAtmi; Rhea 70719, 70720, 70721, 70722; also called Alanine transport; EX_ala_L_e; L-alanine translocation; L-alanine transport via diffusion; obsolete duplicate of rxn08104, rxn10921, rxn13221, rxn29212, rxn31555
Episterol [inside] <=> Episterol [outside]
  -, rxn33673; BiGG AUS1_6, EPISTt; also called ATP-dependent permease AUS1; obsolete duplicate of rxn12863
Methyl salicylate [inside] <=> Methyl salicylate [outside]
  -, rxn33676
Campest-4-en-3-one [inside] <=> Campest-4-en-3-one [outside]
  -, rxn33677
Vinyl cyanide [inside] <=> Vinyl cyanide [outside]
  -, rxn33678
2,3-Dihydroxy-3-methylvalerate [inside] <=> 2,3-Dihydroxy-3-methylvalerate [outside]
  -, rxn33687; also called 2,3-Dihydroxy-3-methylpentanoate transport
Phosphoethanolamine [inside] <=> Phosphoethanolamine [outside]
  -, rxn33689; dG'0 0.0 +/- 0.9 kcal/mol (Group contribution)
S-Adenosyl-L-methionine [inside] + S-Adenosyl-homocysteine [outside] <=> S-Adenosyl-L-methionine [outside] + S-Adenosyl-homocysteine [inside]
  -, rxn33692; also called S-Adenosyl-L-methionine reversible transport
2-Oxoglutarate [inside] <=> 2-Oxoglutarate [outside]
  -, rxn33711; dG'0 0.0 +/- 1.1 kcal/mol (Group contribution); BiGG AKGtex, AKGtp; also called AKG transporter; AKGEquiv; DICARBOXYLATE TRANSPORT; EX_akg_e; obsolete duplicate of rxn08096, rxn10923, rxn13220, rxn30603, rxn31174
Oleate [inside] <=> Oleate [outside]
  -, rxn33713; Rhea 33655, 33656, 33657, 33658; obsolete duplicate of rxn28606, rxn33716, rxn33717
Oleate [inside] <=> Oleate [outside]
  -, rxn33716; Rhea 33655, 33656, 33657, 33658; obsolete duplicate of rxn28606, rxn33713, rxn33717
Oleate [inside] <=> Oleate [outside]
  -, rxn33717; Rhea 33655, 33656, 33657, 33658; obsolete duplicate of rxn28606, rxn33713, rxn33716
L-Arginine [inside] <=> L-Arginine [outside]
  -, rxn33718; MetaCyc RXN66-448; BiGG ARGt5r, ARGtex; Rhea 32143, 32144, 32145, 32146; also called EX_arg_L_e; L-arginine transport via diffusion; RXN66-448.ce; transport of l-arginine (secondary antiport); obsolete duplicate of rxn08155, rxn10840
5alpha-cholesta-8,24-dien-3-one [inside] <=> 5alpha-cholesta-8,24-dien-3-one [outside]
  -, rxn33719
5alpha-cholesta-8,24-dien-3-one [inside] <=> 5alpha-cholesta-8,24-dien-3-one [outside]
  -, rxn33720; obsolete duplicate of rxn33719
UTP [inside] <=> UTP [outside]
  -, rxn33726; obsolete duplicate of rxn29342, rxn33729, rxn33732
3-Oxododecanoyl-CoA [inside] <=> 3-Oxododecanoyl-CoA [outside]
  -, rxn33727
UTP [inside] <=> UTP [outside]
  -, rxn33729; obsolete duplicate of rxn29342, rxn33726, rxn33732
dTDP-4-oxo-6-deoxy-D-glucose [inside] <=> dTDP-4-oxo-6-deoxy-D-glucose [outside]
  -, rxn33731; obsolete duplicate of rxn33101, rxn33103
UTP [inside] <=> UTP [outside]
  -, rxn33732; obsolete duplicate of rxn29342, rxn33726, rxn33729
3-Oxododecanoyl-CoA [inside] <=> 3-Oxododecanoyl-CoA [outside]
  -, rxn33733; obsolete duplicate of rxn33727
Thiamin triphosphate [inside] <=> Thiamin triphosphate [outside]
  -, rxn33743
2-Oxopropanal [inside] <=> 2-Oxopropanal [outside]
  -, rxn33744; dG'0 0.0 +/- 0.9 kcal/mol (Group contribution)
Thiocyanate [inside] <=> Thiocyanate [outside]
  -, rxn33745; BiGG TCYNTtex; also called Thiocyanate transport via diffusion; obsolete duplicate of rxn09287
Thiamin triphosphate [inside] <=> Thiamin triphosphate [outside]
  -, rxn33746; obsolete duplicate of rxn33743
2-Oxopropanal [inside] <=> 2-Oxopropanal [outside]
  -, rxn33747; dG'0 0.0 +/- 0.9 kcal/mol (Group contribution); obsolete duplicate of rxn33744
3-Aminopropanal [inside] <=> 3-Aminopropanal [outside]
  -, rxn33749; dG'0 0.0 +/- 0.9 kcal/mol (Group contribution)
3-Aminopropanal [inside] <=> 3-Aminopropanal [outside]
  -, rxn33752; dG'0 0.0 +/- 0.9 kcal/mol (Group contribution); obsolete duplicate of rxn33749, rxn33753
3-Aminopropanal [inside] <=> 3-Aminopropanal [outside]
  -, rxn33753; dG'0 0.0 +/- 0.9 kcal/mol (Group contribution); obsolete duplicate of rxn33749, rxn33752
3-Oxooctanoyl-CoA [inside] <=> 3-Oxooctanoyl-CoA [outside]
  -, rxn33761
3-Oxooctanoyl-CoA [inside] <=> 3-Oxooctanoyl-CoA [outside]
  -, rxn33764; obsolete duplicate of rxn33761
NADP [inside] <=> NADP [outside]
  -, rxn33773; BiGG NADPt; also called NADP transporter; obsolete duplicate of rxn13360, rxn33781, rxn33783, rxn33784, rxn33786, rxn33788
L-Fuculose1-phosphate [inside] <=> L-Fuculose1-phosphate [outside]
  -, rxn33774
5'-Deoxyadenosine [inside] <=> 5'-Deoxyadenosine [outside]
  -, rxn33776; obsolete duplicate of rxn13822, rxn33779
5'-Deoxyadenosine [inside] <=> 5'-Deoxyadenosine [outside]
  -, rxn33779; obsolete duplicate of rxn13822, rxn33776
NADP [inside] <=> NADP [outside]
  -, rxn33781; BiGG NADPt; also called NADP transporter; obsolete duplicate of rxn13360, rxn33773, rxn33783, rxn33784, rxn33786, rxn33788
NADP [inside] <=> NADP [outside]
  -, rxn33783; BiGG NADPt; also called NADP transporter; obsolete duplicate of rxn13360, rxn33773, rxn33781, rxn33784, rxn33786, rxn33788
NADP [inside] <=> NADP [outside]
  -, rxn33784; BiGG NADPt; also called NADP transporter; obsolete duplicate of rxn13360, rxn33773, rxn33781, rxn33783, rxn33786, rxn33788
NADP [inside] <=> NADP [outside]
  -, rxn33786; BiGG NADPt; also called NADP transporter; obsolete duplicate of rxn13360, rxn33773, rxn33781, rxn33783, rxn33784, rxn33788
NADP [inside] <=> NADP [outside]
  -, rxn33788; BiGG NADPt; also called NADP transporter; obsolete duplicate of rxn13360, rxn33773, rxn33781, rxn33783, rxn33784, rxn33786
UDP-xylose [inside] <=> UDP-xylose [outside]
  -, rxn33790; obsolete duplicate of rxn29909, rxn33791, rxn38779
UDP-xylose [inside] <=> UDP-xylose [outside]
  -, rxn33791; obsolete duplicate of rxn29909, rxn33790, rxn38779
C07114 [outside] <=> Benzoyl acetate [inside]
  -, rxn33792; not balanced as written (CPDFORMERROR)
C07114 [outside] <=> Benzoyl acetate [inside]
  -, rxn33796; not balanced as written (CPDFORMERROR); obsolete duplicate of rxn33792, rxn33797, rxn33799
C07114 [outside] <=> Benzoyl acetate [inside]
  -, rxn33797; not balanced as written (CPDFORMERROR); obsolete duplicate of rxn33792, rxn33796, rxn33799
C07114 [outside] <=> Benzoyl acetate [inside]
  -, rxn33799; not balanced as written (CPDFORMERROR); obsolete duplicate of rxn33792, rxn33796, rxn33797
Cellulose [inside] <=> Cellulose [outside]
  -, rxn33802
Cellulose [inside] <=> Cellulose [outside]
  -, rxn33803; obsolete duplicate of rxn33802, rxn33805, rxn33807
1-(9Z,12Z,15Z-octadecatrienoyl)-2-hexadecanoyl-3-O-beta-D-galactosyl-sn-glycerol [inside] <=> 1-(9Z,12Z,15Z-octadecatrienoyl)-2-hexadecanoyl-3-O-beta-D-galactosyl-sn-glycerol [outside]
  -, rxn33804
Cellulose [inside] <=> Cellulose [outside]
  -, rxn33805; obsolete duplicate of rxn33802, rxn33803, rxn33807
Cellulose [inside] <=> Cellulose [outside]
  -, rxn33807; obsolete duplicate of rxn33802, rxn33803, rxn33805
1-(9Z,12Z,15Z-octadecatrienoyl)-2-hexadecanoyl-3-O-beta-D-galactosyl-sn-glycerol [inside] <=> 1-(9Z,12Z,15Z-octadecatrienoyl)-2-hexadecanoyl-3-O-beta-D-galactosyl-sn-glycerol [outside]
  -, rxn33808; obsolete duplicate of rxn33804
Sinapaldehyde [inside] <=> Sinapaldehyde [outside]
  -, rxn33809
Sinapaldehyde [inside] <=> Sinapaldehyde [outside]
  -, rxn33810; obsolete duplicate of rxn33809
NAD [inside] <=> NAD [outside]
  -, rxn33812; MetaCyc RXN-5802; BiGG NADtn, YEA6, YIA6; also called NAD transport through pores; NAD(+) transport; NAD+ transport; Putative NAD+ transporter; obsolete duplicate of rxn13361, rxn24116, rxn30216, rxn33813, rxn33817, rxn33824, rxn33825
NAD [outside] <=> NAD [inside]
  NAD+ transport (Mitochondrial/Plastidial membrane), rxn33813; MetaCyc RXN-5802; BiGG NADtn, YEA6, YIA6; also called NAD transport through pores; NAD(+) transport; NAD+ transport; Putative NAD+ transporter; obsolete duplicate of rxn13361, rxn24116, rxn30216, rxn33812, rxn33817, rxn33824, rxn33825
(2E)-Dodecenoyl-CoA [inside] <=> (2E)-Dodecenoyl-CoA [outside]
  -, rxn33814; also called R_Intracellular_2_trans_Dodecenoyl_CoA_transport; obsolete duplicate of rxn31572, rxn33816
CoproporphyrinogenIII [inside] <=> CoproporphyrinogenIII [outside]
  -, rxn33815
(2E)-Dodecenoyl-CoA [inside] <=> (2E)-Dodecenoyl-CoA [outside]
  -, rxn33816; also called R_Intracellular_2_trans_Dodecenoyl_CoA_transport; obsolete duplicate of rxn31572, rxn33814
NAD [inside] <=> NAD [outside]
  -, rxn33817; MetaCyc RXN-5802; BiGG NADtn, YEA6, YIA6; also called NAD transport through pores; NAD(+) transport; NAD+ transport; Putative NAD+ transporter; obsolete duplicate of rxn13361, rxn24116, rxn30216, rxn33812, rxn33813, rxn33824, rxn33825
CoproporphyrinogenIII [inside] <=> CoproporphyrinogenIII [outside]
  -, rxn33818; obsolete duplicate of rxn33815
3-Hydroxybenzyl alcohol [inside] <=> 3-Hydroxybenzyl alcohol [outside]
  -, rxn33821
3-Hydroxybenzyl alcohol [inside] <=> 3-Hydroxybenzyl alcohol [outside]
  -, rxn33823; obsolete duplicate of rxn33821
NAD [inside] <=> NAD [outside]
  NAD(+) transport (Peroxisomal membrane), rxn33824; MetaCyc RXN-5802; BiGG NADtn, YEA6, YIA6; also called NAD transport through pores; NAD(+) transport; NAD+ transport; Putative NAD+ transporter; obsolete duplicate of rxn13361, rxn24116, rxn30216, rxn33812, rxn33813, rxn33817, rxn33825
NAD [inside] <=> NAD [outside]
  -, rxn33825; MetaCyc RXN-5802; BiGG NADtn, YEA6, YIA6; also called NAD transport through pores; NAD(+) transport; NAD+ transport; Putative NAD+ transporter; obsolete duplicate of rxn13361, rxn24116, rxn30216, rxn33812, rxn33813, rxn33817, rxn33824
L-Leucine [inside] <=> L-Leucine [outside]
  -, rxn33827; dG'0 0.0 +/- 1.3 kcal/mol (Group contribution); MetaCyc RXN66-447; BiGG LEUtex; also called EX_leu_L_e; L-leucine transport via diffusion; RXN66-447.ce; obsolete duplicate of rxn08786, rxn11003, rxn33828
L-Leucine [inside] <=> L-Leucine [outside]
  -, rxn33828; dG'0 0.0 +/- 1.3 kcal/mol (Group contribution); MetaCyc RXN66-447; BiGG LEUtex; also called EX_leu_L_e; L-leucine transport via diffusion; RXN66-447.ce; obsolete duplicate of rxn08786, rxn11003, rxn33827
D-Ribulose5-phosphate [inside] <=> D-Ribulose5-phosphate [outside]
  -, rxn33829
D-Ribulose5-phosphate [inside] <=> D-Ribulose5-phosphate [outside]
  -, rxn33835; obsolete duplicate of rxn33829
H2O [inside] + NADP [inside] + 4 hn [outside] <=> NADPH [inside] + 0.5 O2 [inside] + H+ [inside]
  Non-Cyclic Electron Transport Chain, rxn33886
8 ATP [outside] + 16 NADPH [outside] + 9 Acetyl-CoA [outside] + 16 H+ [outside] <=> 7 H2O [inside] + 16 NADP [outside] + 8 ADP [inside] + 8 Phosphate [outside] + 9 CoA [outside] + 18 Carbon Fatty Acid Chain [outside]
  Fatty Acid Synthesis (Lumped - assume 18 carbon saturated fatty acid chain), rxn33896; not balanced as written (CPDFORMERROR)
NADPH [inside] + Monovinyl Chlorophyllide [inside] <=> NADP [outside] + Chlorophyllide [inside]
  Protochlorophyllide Oxidoreductase, rxn34016; not balanced as written (CPDFORMERROR)
Phosphoenolpyruvate [inside] + Extracellular Glucose [outside] <=> Pyruvate [inside] + D-glucose-6-phosphate [inside]
  JM_Cre_538, rxn34069; not balanced as written (CPDFORMERROR)
H+ [inside] + Extracellular Glucose [outside] <=> D-Glucose [inside] + H+ [outside]
  JM_Cre_539, rxn34070; not balanced as written (CPDFORMERROR)
Extracellular Carbon Dioxide [outside] <=> CO2 [inside]
  JM_Cre_540, rxn34071; not balanced as written (CPDFORMERROR)
Extracellular Bicarbonate [outside] <=> H2CO3 [inside]
  JM_Cre_542, rxn34072; not balanced as written (CPDFORMERROR)
Extracellular Oxygen [outside] <=> O2 [inside]
  JM_Cre_544, rxn34073; not balanced as written (CPDFORMERROR)
Extracellualr Acetate [outside] <=> Acetate [inside]
  JM_Cre_546, rxn34074; not balanced as written (CPDFORMERROR)
Extracellular Sulfate [outside] <=> Sulfate [inside]
  JM_Cre_550, rxn34075; not balanced as written (CPDFORMERROR)
H2S [inside] <=> H2S [outside]
  JM_Cre_673, rxn34076; dG'0 0.0 +/- 0.0 kcal/mol (Group contribution); MetaCyc TRANS-RXN-310; BiGG H2St, H2St1, H2St1pp, H2Stex; also called h2s transport; h2s transport (diffusion); h2s transport via diffusion; hydrogen sulfide diffusion; obsolete duplicate of rxn08689, rxn08690, rxn10541, rxn29732, rxn32852, rxn38729
Sulfite [inside] <=> Sulfite [outside]
  TRANS-RXNBWI-115401.cm.maizeexp.SO3_SO3, rxn34077; BiGG SO3tex, SO3ti; also called sulfite transport (efflux); sulfite transport via diffusion; transport of so3-2 (passive); obsolete duplicate of rxn09260, rxn12453, rxn31935
Extracellular Nitrate [outside] <=> Nitrate [inside]
  JM_Cre_552, rxn34078; not balanced as written (CPDFORMERROR)
Nitrate [inside] <=> Nitrate [outside]
  TRANS-RXNBWI-115401.cm.maizeexp.NITRATE_NITRATE, rxn34079; BiGG NO3tex; Rhea 34923, 34924, 34925, 34926; also called EX_no3_e; R_TCV3; TRANS-RXN4LZ-6860.ce; nitrate transport via diffusion; obsolete duplicate of rxn09005, rxn10935, rxn31185
Phosphate [outside] + D-glucose-6-phosphate [inside] <=> Phosphate [inside] + D-glucose-6-phosphate [outside]
  JM_Cre_558, rxn34080; MetaCyc TRANS-RXN-33; also called glucose-6-phosphate:phosphate antiport
Phosphate [outside] + beta-D-Fructose 6-phosphate [inside] <=> Phosphate [inside] + beta-D-Fructose 6-phosphate [outside]
  JM_Cre_560, rxn34081; also called transport of fructose-6-phosphate; obsolete duplicate of rxn29231
Phosphate [inside] + Glycerone-phosphate [outside] <=> Phosphate [outside] + Glycerone-phosphate [inside]
  JM_Cre_562, rxn34082
Phosphate [inside] + Glyceraldehyde3-phosphate [outside] <=> Phosphate [outside] + Glyceraldehyde3-phosphate [inside]
  JM_Cre_564, rxn34083
Phosphate [inside] + 3-Phosphoglycerate [outside] <=> Phosphate [outside] + 3-Phosphoglycerate [inside]
  JM_Cre_566, rxn34084; BiGG 3PGt-6; also called 3-phosphoglycerate transport via phosphate antiport; obsolete duplicate of rxn30451
Phosphate [inside] + Phosphoenolpyruvate [outside] <=> Phosphate [outside] + Phosphoenolpyruvate [inside]
  JM_Cre_568, rxn34085; BiGG PEPt-6; also called Phosphoenolpyruvate transport via phosphate antiport; obsolete duplicate of rxn30513
L-Glutamate [outside] + 2-Oxoglutarate [inside] <=> L-Glutamate [inside] + 2-Oxoglutarate [outside]
  JM_Cre_570, rxn34086
2-Oxoglutarate [outside] + L-Malate [inside] <=> 2-Oxoglutarate [inside] + L-Malate [outside]
  JM_Cre_713, rxn34087; BiGG AKGMAL, U155; also called TRANS-RXN4LZ-5.cd; a-ketoglutarate/malate translocator; alpha-ketoglutarate/malate transporter; obsolete duplicate of rxn09699, rxn29237
Oxaloacetate [outside] + H+ [inside] + Citrate [inside] <=> Oxaloacetate [inside] + H+ [outside] + Citrate [outside]
  JM_Cre_733, rxn34088
Oxaloacetate [inside] + L-Malate [outside] <=> Oxaloacetate [outside] + L-Malate [inside]
  JM_Cre_572, rxn34089; dG'0 -0.0 +/- 1.3 kcal/mol (Group contribution); BiGG MALOAAtp; also called malate/oxaloacetate shuttle; obsolete duplicate of rxn09836, rxn34090
Oxaloacetate [outside] + L-Malate [inside] <=> Oxaloacetate [inside] + L-Malate [outside]
  JM_Cre_619, rxn34090; dG'0 -0.0 +/- 1.3 kcal/mol (Group contribution); BiGG MALOAAtp; also called malate/oxaloacetate shuttle; obsolete duplicate of rxn09836, rxn34089
Succinate [inside] <=> Succinate [outside]
  JM_Cre_731, rxn34091; dG'0 0.0 +/- 0.8 kcal/mol (Group contribution); BiGG SUCCtex; also called EX_succ_e; SucEquiv; succinate transport via diffusion; obsolete duplicate of rxn09271, rxn10952, rxn31086, rxn31199, rxn32514
Pyruvate [inside] + Mitochindrial Hydroxide [outside] <=> H2O [inside] + Pyruvate [outside]
  JM_Cre_615, rxn34094; not balanced as written (CPDFORMERROR)
Formate [inside] <=> Formate [outside]
  JM_Cre_779, rxn34095; MetaCyc TRANS-RXN-1; BiGG FORt, FORtex, FORtm, FORtppi, U203; Rhea 29679, 29680, 29681, 29682; also called EX_for_e; TRANS-RXN-1.cp; Transport of formate; formate transport; obsolete duplicate of rxn08525, rxn08526, rxn09682, rxn09754
Tetrahydrofolate [inside] <=> Tetrahydrofolate [outside]
  JM_Cre_727, rxn34096; BiGG THFtm, U114; also called 5,6,7,8-Tetrahydrofolate transport, diffusion; Transport of tetrahydrofolate; folate monoglutamate transport; obsolete duplicate of rxn09711, rxn33478, rxn38797
10-Formyltetrahydrofolate [inside] <=> 10-Formyltetrahydrofolate [outside]
  JM_Cre_729, rxn34097; also called 10-Formyltetrahydrofolate transport via diffusion; obsolete duplicate of rxn31828, rxn34461
Glyceraldehyde3-phosphate [inside] <=> Glyceraldehyde3-phosphate [outside]
  JM_Cre_725, rxn34098; dG'0 0.0 +/- 0.9 kcal/mol (Group contribution); obsolete duplicate of rxn31167
Phosphate [inside] + Mitochindrial Hydroxide [outside] <=> H2O [inside] + Phosphate [outside]
  JM_Cre_592, rxn34099; not balanced as written (CPDFORMERROR)
L-Glutamate [inside] + Mitochindrial Hydroxide [outside] <=> L-Glutamate [outside]
  JM_Cre_614, rxn34102; not balanced as written (CPDFORMERROR)
L-Glutamate [inside] + H+ [inside] + Mitochindrial Aspartate [outside] <=> L-Glutamate [outside] + H+ [outside] + Aspartate [inside]
  JM_Cre_617, rxn34103; not balanced as written (CPDFORMERROR)
ADP [inside] + Valine [outside] => ATP [inside] + Valine [inside]
  JM_Cre_623, rxn34104; dG'0 -209.1 +/- 1.5 kcal/mol (dGPredictor); not balanced as written (MI:O:-3/P:-1|CI:1)
ADP [inside] + Valine [inside] => ATP [inside] + Valine [outside]
  JM_Cre_624, rxn34105; dG'0 -209.1 +/- 1.5 kcal/mol (dGPredictor); not balanced as written (MI:O:-3/P:-1|CI:1)
H2O [inside] + ATP [inside] + Alanine [inside] => ADP [inside] + Phosphate [inside] + H+ [outside] + Alanine [outside]
  JM_Cre_625, rxn34106; dG'0 -6.3 +/- 0.1 kcal/mol (eQuilibrator)
ADP [inside] + Alanine [inside] => ATP [inside] + Alanine [outside]
  JM_Cre_626, rxn34107; dG'0 -209.1 +/- 1.5 kcal/mol (dGPredictor); not balanced as written (MI:O:-3/P:-1|CI:1)
ADP [inside] + Glycine [outside] => ATP [inside] + Glycine [inside]
  JM_Cre_627, rxn34108; dG'0 -209.1 +/- 1.5 kcal/mol (dGPredictor); not balanced as written (MI:O:-3/P:-1|CI:1)
ADP [inside] + Glycine [inside] => ATP [inside] + Glycine [outside]
  JM_Cre_628, rxn34109; dG'0 -209.1 +/- 1.5 kcal/mol (dGPredictor); not balanced as written (MI:O:-3/P:-1|CI:1)
ATP [inside] + L-Serine [inside] <=> ADP [inside] + Chlorplastic Serine [outside]
  JM_Cre_629, rxn34110; not balanced as written (CPDFORMERROR)
ATP [inside] + Chlorplastic Serine [outside] <=> ADP [inside] + L-Serine [inside]
  JM_Cre_630, rxn34111; not balanced as written (CPDFORMERROR)
ADP [inside] + Aspartate [outside] => ATP [inside] + Aspartate [inside]
  JM_Cre_631, rxn34112; dG'0 -209.1 +/- 1.5 kcal/mol (dGPredictor); not balanced as written (MI:O:-3/P:-1|CI:1)
ADP [inside] + Aspartate [inside] => ATP [inside] + Aspartate [outside]
  JM_Cre_632, rxn34113; dG'0 -209.1 +/- 1.5 kcal/mol (dGPredictor); not balanced as written (MI:O:-3/P:-1|CI:1)
ADP [inside] + Glutamine [outside] => ATP [inside] + Glutamine [inside]
  JM_Cre_633, rxn34114; dG'0 -209.1 +/- 1.5 kcal/mol (dGPredictor); not balanced as written (MI:O:-3/P:-1|CI:1)
ADP [inside] + Glutamine [inside] => ATP [inside] + Glutamine [outside]
  JM_Cre_634, rxn34115; dG'0 -209.1 +/- 1.5 kcal/mol (dGPredictor); not balanced as written (MI:O:-3/P:-1|CI:1)
ADP [inside] + Glutamine [outside] => ATP [inside] + Glutamine [inside]
  JM_Cre_635, rxn34116; dG'0 -209.1 +/- 1.5 kcal/mol (dGPredictor); not balanced as written (MI:O:-3/P:-1|CI:1); obsolete duplicate of rxn34114
ADP [inside] + Glutamine [inside] => ATP [inside] + Glutamine [outside]
  JM_Cre_636, rxn34117; dG'0 -209.1 +/- 1.5 kcal/mol (dGPredictor); not balanced as written (MI:O:-3/P:-1|CI:1); obsolete duplicate of rxn34115
L-Tryptophan [inside] <=> L-Tryptophan [outside]
  JM_Cre_637, rxn34118; MetaCyc RXN66-449; BiGG TRPtex; also called EX_trp_L_e; L-tryptophan transport via diffusion; RXN66-449.ce; tryptophan uptake; obsolete duplicate of rxn05222, rxn09327, rxn31848
ADP [inside] + L-Tryptophan [inside] => ATP [inside] + L-Tryptophan [outside]
  JM_Cre_638, rxn34119; dG'0 -209.1 +/- 1.5 kcal/mol (dGPredictor); not balanced as written (MI:O:-3/P:-1|CI:1)
ADP [inside] + Leucine [outside] => ATP [inside] + Leucine [inside]
  JM_Cre_639, rxn34120; dG'0 -209.1 +/- 1.5 kcal/mol (dGPredictor); not balanced as written (MI:O:-3/P:-1|CI:1)
ADP [inside] + Leucine [inside] => ATP [inside] + Leucine [outside]
  JM_Cre_640, rxn34121; dG'0 -209.1 +/- 1.5 kcal/mol (dGPredictor); not balanced as written (MI:O:-3/P:-1|CI:1)
ADP [inside] + L-Threonine [outside] => ATP [inside] + L-Threonine [inside]
  JM_Cre_641, rxn34122; dG'0 -209.1 +/- 1.5 kcal/mol (dGPredictor); not balanced as written (MI:O:-3/P:-1|CI:1)
ADP [inside] + Isoleucine [outside] => ATP [inside] + Isoleucine [inside]
  JM_Cre_643, rxn34123; dG'0 -209.1 +/- 1.5 kcal/mol (dGPredictor); not balanced as written (MI:O:-3/P:-1|CI:1)
ADP [inside] + Isoleucine [inside] => ATP [inside] + Isoleucine [outside]
  JM_Cre_644, rxn34124; dG'0 -209.1 +/- 1.5 kcal/mol (dGPredictor); not balanced as written (MI:O:-3/P:-1|CI:1)
ADP [inside] + Proline [outside] => ATP [inside] + Proline [inside]
  JM_Cre_645, rxn34125; dG'0 -209.1 +/- 1.5 kcal/mol (dGPredictor); not balanced as written (MI:O:-3/P:-1|CI:1)
ADP [inside] + Proline [inside] => ATP [inside] + Proline [outside]
  JM_Cre_646, rxn34126; dG'0 -209.1 +/- 1.5 kcal/mol (dGPredictor); not balanced as written (MI:O:-3/P:-1|CI:1)
H2O [inside] + ATP [inside] + Cysteine [inside] => ADP [inside] + Phosphate [inside] + H+ [outside] + Cysteine [outside]
  JM_Cre_647, rxn34127; dG'0 -6.3 +/- 0.1 kcal/mol (eQuilibrator)
ADP [inside] + Phenylalanine [outside] => ATP [inside] + Phenylalanine [inside]
  JM_Cre_649, rxn34128; dG'0 -209.1 +/- 1.5 kcal/mol (dGPredictor); not balanced as written (MI:O:-3/P:-1|CI:1)
ADP [inside] + Phenylalanine [inside] => ATP [inside] + Phenylalanine [outside]
  JM_Cre_650, rxn34129; dG'0 -209.1 +/- 1.5 kcal/mol (dGPredictor); not balanced as written (MI:O:-3/P:-1|CI:1)